Hsd11b1 (MGI:MGI:103562)
Organism: Mus musculus
Type: Gene Ontology causal activity model

Annotated activities:
- Hsd11b1 has 11-beta-hydroxysteroid dehydrogenase (NADP+) activity [mutant phenotype: PMID 12439781]
- Hsd11b1 has 11-beta-hydroxysteroid dehydrogenase (NADP+) activity; occurs in metanephros [direct assay: PMID 8940387]
- Hsd11b1 acts causally upstream of or within lung development [mutant phenotype: PMID 12439781]